Text mining of the figure suggests these Homo sapiens genes: RASA1, GJA1, HMGB1, TET2

Caption: The expanding role of macrophages in cardiovascular homeostasis and disease. Activation of the cGAS-IRF3 pathway in macrophages promotes inflammation and cardiac remodeling. Alarmins released from infarct tissue and elevated sympathetic drive function synergistically to promote progression of atherosclerosis after acute cardiovascular events. TET2-deficient macrophages accelerate atherosclerosis. Resident macrophages facilitate conduction in the AV node by forming gap junctions through connexin (Cx) 43. Macrophages are essential for myocardial regeneration by promoting angiogenesis and extracellular matrix remodeling.
Paper: Macrophages in Cardiovascular Homeostasis and Disease. Dian J. Cao. Circulation. 2018 Nov 27;138(22):2452-2455. PMC6309785, F1
Pathway figure: The expanding role of macrophages in cardiovascular homeostasis and disease
